Text mining of the figure suggests these Mus musculus genes: Sirt1, Ar, pr

Caption: SIRT1 regulates individual steroid hormone receptors via different mechanisms. A) SIRT1 regulates the AR through direct deacetylation, thereby inhibiting AR activation and translocation and the transcription of AR-dependent genes. B) SIRT1 inhibits the PR by regulating the nucleo-cytoplasmic translocation of the receptor, and thereby the downstream activation of PR-regulated genes. C) SIRT1 regulates ERα by inhibiting the PI3K/AKT (p85/p110) pathway, possibly through FOXO3a. This inhibits the translocation of ERα from the cytoplasm to the nucleus, thus decreasing ERα binding to DNA and ERα-dependent gene transcription. D) The energy-sensing capabilities of SIRT1 regulate its effect on GR signaling. The cellular NAD/NADH ratio regulates SIRT1-mediated deacetylation of the GR and thus its ability to interact with the co-activator p300. E) SIRT1 regulates the MR by binding DOT1, thereby enhancing DOT1-mediated repression of MR-regulated genes. SIRT1 regulation of MR is independent of SIRT1 deacetylase activity.
Paper: SIRTUIN 1 (SIRT1) AND STEROID HORMONE RECEPTOR ACTIVITY IN CANCER. R.L. Moore, et al. J Endocrinol. ;213(1):37-48. PMC3804056, F1
Pathway figure: SIRTUIN 1 (SIRT1) AND STEROID HORMONE RECEPTOR ACTIVITY IN CANCER
